Biosynthesis of burkholdac A, burkholdac B in Burkholderia thailandensis E264

Organism: Burkholderia thailandensis E264 (NCBI taxon 271848)
Biosynthetic class: NRPS, Type I (release by macrolactamization); PKS, Trans-AT type I
Locus: CP000086.1, positions 2655707-2694284. Evidence linking the locus to the compound: Gene expression correlated with compound production
Annotation: completeness complete, quality questionable.

Compounds
- burkholdac A: C22H35N3O6S3, 533.1688 Da; SMILES O=C(NC(C(C)C)C(O)CC1=O)C(CSSCC/C=C/C2O1)NC(C(NC(C2)=O)CCSC)=O; bioactivity: cytotoxic
- burkholdac B: C23H37N3O6S3, 547.1844 Da; SMILES CCC(C)C1C(CC(=O)OC\2CC(=O)NC(C(=O)NC(CSSCC/C=C2)C(=O)N1)CCSC)O; bioactivity: cytotoxic

Genes, in cluster order
- BTH_I2357 (ABC39254.1; 278 aa, - strand): thioesterase type II. predicted role: biosynthetic, additional; domain order Thioesterase; EC 3.1.2.-
- BTH_I2358 (ABC38006.1; 306 aa, - strand): lipase/esterase. predicted role: biosynthetic, additional
- BTH_I2359 (ABC38333.1; 324 aa, - strand): pyridine nucleotide-disulphide oxidoreductase, class II. predicted role: biosynthetic, additional; domains Pyr_redox_2
- BTH_I2360 (ABC38000.1; 743 aa, - strand): nonribosomal peptide synthetase, putative. predicted role: biosynthetic, additional; domain order Condensation_DCL - PCP - Thioesterase
- BTH_I2361 (ABC38018.1; 322 aa, - strand): phosphotransferase enzyme family protein, putative. predicted role: biosynthetic, additional; domains APH
- BTH_I2362 (ABC37307.1; 390 aa, - strand): acyl-CoA dehydrogenase domain protein. predicted role: biosynthetic, additional; domains Acyl-CoA_dh_N, Acyl-CoA_dh_M, Acyl-CoA_dh_1
- BTH_I2363 (ABC38101.1; 1525 aa, - strand): polyketide synthase. predicted role: biosynthetic, additional; domain order PKS_KS(Hybrid-KS) - PKS_KR - PCP - Epimerization
- BTH_I2364 (ABC36785.1; 3650 aa, - strand): peptide synthetase, putative. predicted role: biosynthetic; domain order Condensation_LCL - AMP-binding - PCP - Condensation_Dual - AMP-binding - PCP - Epimerization - Condensation_DCL - AMP-binding - PCP
- BTH_I2365 (ABC36687.1; 1184 aa, - strand): polyketide synthase. predicted role: biosynthetic, additional; domain order PKS_KS(Hybrid-KS) - PKS_DHt - PKS_KR - PKS_PP
- BTH_I2366 (ABC38737.1; 1560 aa, - strand): polyketide synthase. predicted role: biosynthetic, additional; domain order PKS_KS(Hybrid-KS) - PKS_DH - PKS_KR - PKS_PP
- BTH_I2367 (ABC39418.1; 1699 aa, - strand): dihydroaeruginoic acid synthetase. predicted role: biosynthetic; domain order CAL_domain - PP-binding - Heterocyclization - AMP-binding - PP-binding
- BTH_I2368 (ABC36453.1; 69 aa, - strand): hypothetical protein
- BTH_I2369 (ABC37158.1; 368 aa, + strand): transcriptional regulator, AraC family domain protein. predicted role: regulatory

Assembly line
Module 0 on BTH_I2367 (PKS trans at starter): ligase
Module 1 on BTH_I2367 (NRPS type1): condensation (Heterocyclization) - adenylation selecting cysteine [Structure-based inference]
Module 2 on BTH_I2366 (PKS trans at): ketosynthase - dehydratase - ketoreductase - ACP
Module 3 on BTH_I2365 (PKS trans at): ketosynthase - dehydratase - ketoreductase - ACP
Module 4 on BTH_I2364 (NRPS type1): condensation (LCL) - adenylation selecting methionine [Structure-based inference] - epimerase
Module 5 on BTH_I2364 (NRPS type1): condensation (Dual) - adenylation selecting cysteine [Structure-based inference] - epimerase
Module 6 on BTH_I2364 (NRPS type1): condensation (DCL) - adenylation selecting isoleucine [Structure-based inference] - epimerase
Module 7 on BTH_I2363 (PKS trans at): ketosynthase - ketoreductase - epimerase - ACP

References: PMID 21348454, PMID 22091906, PMID 24589486